Visfatin mediates its effects both directly via cAbl/STAT3 and indirectly mediated by ADSCs via GDF15/AKT on promoting malignant behavior in breast cancer
Visfatin Mediates Malignant Behaviors through Adipose-Derived Stem Cells Intermediary in Breast Cancer. Jyun-Yuan Huang, et al. Cancers (Basel). 2020 Jan;12(1):29. PMC7016886, F7

Visfatin mediates its effects both directly via cAbl/STAT3 and indirectly mediated by ADSCs via GDF15/AKT on promoting malignant behavior in breast cancer. Previously, we discovered visfatin mainly produced by adipocytes promoted breast cancer cells directly through activation of c-Abl and STAT3, which was blocked by Imatinib and Stattic inhibitor, respectively (black arrow). In this study, we showed that visfatin can act via an indirect pathway by priming ADSCs, which may be recruited from the adipose tissue to tumor site or generated from autologous fat transfer, to produce GDF15 that stimulated AKT activation in breast cancer cells to promote malignant behaviors (white arrow). The effect can be blocked by the treatment of GDF15 neutralizing Ab or Wortmannin inhibitor.

Text mining of the figure suggests these Homo sapiens genes: GDF15, CD36
